# ATP:tRNA adenylyltransferase
KEGG reaction R09386

Equation:
tRNA with a 3' CC end + ATP <=> tRNA with a 3' CCA end + Diphosphate

Compounds:
  ATP (C00002, C10H16N5O13P3)
  Diphosphate (C00013, H4P2O7)
  tRNA with a 3' CC end (C19080, C23H33N6O18P2R(C5H8O6PR)n)
  tRNA with a 3' CCA end (C19085, C33H45N11O24P3R(C5H8O6PR)n)

Substrate-product pairs:
  tRNA with a 3' CC end / tRNA with a 3' CCA end (RC00078)

Enzymes:
  CCA tRNA nucleotidyltransferase (EC 2.7.7.72)

Orthologs:
  tRNA nucleotidyltransferase (CCA-adding enzyme) (cca, K00974): human TRNT1; budding yeast CCA1; Arabidopsis AT1G22660; E. coli cca
  tRNA nucleotidyltransferase (CCA-adding enzyme) (cca, K07558)
